Pathway figure: Proposed mechanism of IGF-I signal transduction in myoblasts
Paper: PI3K p110α and p110β have differential effects on Akt activation and protection against oxidative stress-induced apoptosis in myoblasts. Ronald W. Matheny, et al. Cell Death Differ. 2010 Apr;17(4):677-688. PMC2839024, F7
Candidate Homo sapiens genes, from OCR of the figure and alias matching: IGF1R, PIK3CB, PIK3R1, PIK3R2, ARHGEF7, CBFA2T2, PPP1R13B, PPP1R12C, IRS1, PIK3CA, AKT1, AKT2, AKT3, EPHB2, MAPK1, MAPK3

Caption: Proposed mechanism of IGF-I signal transduction in myoblasts. Signaling through IGF-IR recruits adaptor molecules including IRS-1 to IGF-IR. This promotes binding of PI3K and generation of 3′ lipid phosphoinositides that recruit other molecules, including Akt, to the membrane, ultimately resulting in their activation. PI3K p110α catalytic subunit is required for Akt activation, but p110β is not. A second pathway includes a non-catalytic action of p110β that is associated with IGF-IR internalization and is required for activation of ERK. ERK may then phosphorylate IRS-1 at Ser 636/639, inhibiting PI3K binding and promoting IRS-1 degradation, thus attenuating IGF-IR signals.
